SynGO synapse annotation of Htr1b
GO-CAM causal activity model. Organism: Mus musculus.
Rationale: Using electron microscopy of mouse suprachiasmatic nucleus (SCN) sections, the authors found that 5HT1b receptors were localized at the plasma membrane of axon terminals (presynaptic) of retinohypothalamic tract neurons that provide input to SCN. 21/11/2017 Pim - "Immunoreactivity was never seen within the region of synaptic specializations". Experimental description: Mice (C57BL/6J; male; The Jackson Laboratory, Bar Harbor, ME) between 6 and 12 weeks of age were used for light microscopic analysis of RHT and 5-HT afferents in the SCN and for electron microscopic immunocytochemical analysis of 5-HT1B receptors in the SCN.

Annotated activities:
1. activity of Htr1b [electron microscopy, immunodetection assay: PMID 10234032]
   occurs in: presynaptic membrane (part of serotonergic synapse (part of hypothalamus)) [PMID 10234032]

Gene products: Htr1b